The potential role of altered cytokine-mediated signal transduction and mitochondrial metabolism in DPI- and DTI-related growth control
Antiproliferative Mechanisms of Action of the Flavin Dehydrogenase Inhibitors Diphenylene Iodonium and Di-2-thienyliodonium Based on Molecular Profiling of the NCI-60 Human Tumor Cell Panel. James H. Doroshow, et al. Biochem Pharmacol. ;83(9):1195-1207. PMC3299930, F8

Model for the potential role of altered cytokine-mediated signal transduction and mitochondrial metabolism in DPI- and DTI-related growth control. In this hypothetical model, activation of the Jak/Stat pathway (A) is blocked by drug-induced inhibition of ROS production from Nox isoforms that results in an enhancement of intracellular phosphatase activity (B). Whether DPI- or DTI-related alterations in mitochondrial ROS affect intracellular phosphatases remains speculative, and is probably cell context dependent, as indicated by the question mark in the figure. DPI or DTI may also directly or indirectly modify cell proliferation downstream of Jak/Stat by way of the Ras or PI3K pathways through dephosphorylation of Erk1/2 and/or Akt, or by direct effects on oxidative phosphorylation and other mitochondrial metabolic pathways distinct from the generation of ROS.
